Relations of Homo sapiens OR4X1 in Comparative Toxicogenomics Database, through Pathway Commons
Gene-to-gene relations here were derived automatically, often by joining two papers through a shared chemical. They need not mean that one gene acts on the other.

OR4X1 is affected by CGP 52608 [PMID 28238834]; benzo[a]pyrene [PMID 27901495]; cadmium atom [PMID 24376830]; pentanal [PMID 26079696]; valproic acid [PMID 29154799].
OR4X1 is in a complex with RORA.